PGAP1: pathway-derived functional interactions
Reactome functional interaction network. Organism: Homo sapiens.

- PGAP1 acts on [catalysis] PLAUR.